MNXR146955: 5'-acylphosphoadenosine hydrolase

Reaction: AMP (MNXM728294) + a carboxylate (MNXM739617) = fatty acyl-AMP (MNXM729722) + H2O (WATER)
Not balanced or not checked.
Compounds:
- AMP (MNXM728294; chebi:456215), C10H12N5O7P, charge -2, SMILES NC1=NC=NC2=C1N=CN2[C@@H]1O[C@H](COP(=O)([O-])[O-])[C@@H](O)[C@H]1O
- a carboxylate (MNXM739617; metacycM:Carboxylates), CO2*, charge -1, SMILES [*]C(=O)[O-]
- fatty acyl-AMP (MNXM729722; chebi:83621), C11H13N5O8P*, charge 0, SMILES [*]C(=O)OP(=O)(O)OC[C@H]1O[C@@H](N2C=NC3=C2N=CN=C3N)[C@H](O)[C@@H]1O
- H2O (WATER; mnx:WATER), H2O, charge 0, SMILES [H]O[H]
EC numbers: 3.6.1.20 (5'-acylphosphoadenosine hydrolase)

The same reaction in each source database:
- MetaCyc 5-ACYLPHOSPHOADENOSINE-HYDROLASE-RXN: an acyladenylate + H2O => a carboxylate + AMP + 2 H+
